Scutellaria barbata extract
Homo sapiens, Comparative Toxicogenomics Database, MeSH C524947

Scutellaria barbata extract results in decreased expression of protein:
- ABL1, CDK9, DDIT3, GMPR, GNAT2, MAFA, SNRNP35 (PMID 16218664)
- BAX, BCL2 (PMID 15369734)

Scutellaria barbata extract results in increased expression of protein:
- A4GALT (PMID 16218664)

Scutellaria barbata extract results in increased cleavage of protein:
- PARP1 (PMID 15369734)

Interactions in context:
- Scutellaria barbata extract results in increased cleavage of and results in increased activity of CASP3 protein (PMID 15369734)
- Scutellaria barbata extract results in increased cleavage of and results in increased activity of CASP9 protein (PMID 15369734)
